Candidate Homo sapiens genes, from OCR of the figure and alias matching: DCX, HMGB1, NLRP3, TNF
Candidate Mus musculus genes, from OCR of the figure and alias matching: Dcx, Iba1, Hmgb1, Nlrp3, Tnf

Caption: Schematic representation of the cascade of inflammatory events induced by psychosocial stress and involved in the development of depression. The most relevant markers of inflammation and neurogenesis used in the reviewed studies are indicated. In addition, neurogenic processes and the inflammatory response pathway are specified. Additionally, we also include SIRT1, an important member of the sirtuin family, induces deacetylation of the NF-kB subunit p65, thereby inhibiting its activity. Continuous arrows represent a direct relation, and discontinuous arrows and indirect relation.
Paper: Do changes in microglial status underlie neurogenesis impairments and depressive-like behaviours induced by psychological stress? A systematic review in animal models. Andrea Nieto-Quero, et al. Neurobiol Stress. 2021 Nov;15:100356. PMC8319800, F3
Pathway figure: Do changes in microglial status underlie neurogenesis impairments and depressive-like behaviours induced by psychological stress? A systematic review in animal models
